skeletal myofibril assembly enabled by srpk3 and ttn.1 Drer
GO-CAM causal activity model. Organism: Danio rerio.

Activities:
1. activity of srpk3 [PMID 38429495]
   is causally upstream of or within skeletal myofibril assembly [PMID 38429495]
2. activity of ttn.1 [PMID 38429495]
   is causally upstream of or within skeletal myofibril assembly [PMID 38429495]

Gene products: srpk3, ttn.1